PDCD1LG2: pathway-derived functional interactions
Reactome functional interaction network. Organism: Homo sapiens.

- PDCD1LG2 acts on [catalysis] CD247, CD3D, CD3E, CD3G, CD4, HLA-DPA1, HLA-DPB1, HLA-DQA1, HLA-DQA2, HLA-DQB1, HLA-DQB2, HLA-DRA, HLA-DRB1, HLA-DRB3, HLA-DRB4, HLA-DRB5, TRAC, TRAV19, TRAV29DV5, TRAV8-4, TRBC1, TRBV12-3, TRBV7-9.
- PDCD1LG2 acts on and is acted on by [catalysis, same complex, shared input] LCK.
- PDCD1LG2 is acted on by [catalysis, same complex, shared input] CSK.
- PDCD1LG2 is functionally linked, without direction, to [same complex, shared input] PTPN11, PTPN6.
- PDCD1LG2 is inhibited by (-) [inhibition, same complex, shared input] PDCD1.